E3 ubiquitin ligase: PIAS2 (protein inhibitor of activated STAT 2)
Species: Homo sapiens
Database: UbiBrowser, known E3 ligase substrates
Description: E3 family: RING

Substrates (1):
- STAT1 (signal transducer and activator of transcription 1): We demonstrate that STAT1 is a substrate for SUMO modification and that PIASx-alpha, but not PIAS1, functions as an E3 ligase to promote STAT1 modification; PMID 12764129
